MNXR168659: reaction in the MetaNetX namespace

Reaction: (4R)-hydroxysphinganine + (5Z,8Z,11Z,14Z)-eicosatetraenoate = N-(5Z,8Z,11Z,14Z-eicosatetraenoyl)-(4R)-hydroxysphinganine + H2O
Mass and charge balanced.
Compounds:
- (4R)-hydroxysphinganine (MNXM1104918; chebi:64124), C18H40NO3, charge 1, SMILES CCCCCCCCCCCCCC[C@@H](O)[C@@H](O)[C@@H]([NH3+])CO
- (5Z,8Z,11Z,14Z)-eicosatetraenoate (MNXM1107770; chebi:32395), C20H31O2, charge -1, SMILES CCCCC/C=C\C/C=C\C/C=C\C/C=C\CCCC(=O)[O-]
- N-(5Z,8Z,11Z,14Z-eicosatetraenoyl)-(4R)-hydroxysphinganine (MNXM147175; chebi:85207), C38H69NO4, charge 0, SMILES CCCCC/C=C\C/C=C\C/C=C\C/C=C\CCCC(=O)N[C@@H](CO)[C@H](O)[C@H](O)CCCCCCCCCCCCCC
- H2O (WATER; mnx:WATER), H2O, charge 0, SMILES [H]O[H]

The same reaction in each source database:
- Rhea 45380: N-(5Z,8Z,11Z,14Z-eicosatetraenoyl)-(4R)-hydroxysphinganine + H2O = (4R)-hydroxysphinganine + (5Z,8Z,11Z,14Z)-eicosatetraenoate
